Rnf170 mouse PMID:26433933
Organism: Mus musculus
Type: Gene Ontology causal activity model
Gene products: Rnf170

Activities:
1. activity of Rnf170 [PMID 26433933]
   occurs in: cerebellum [PMID 26433933]
   is causally upstream of or within gene expression [PMID 26433933]
2. activity of Rnf170 [PMID 26433933]
   occurs in: spinal cord [PMID 26433933]
   is causally upstream of or within gene expression [PMID 26433933]
3. activity of Rnf170 [PMID 26433933]
   is causally upstream of or within walking behavior [PMID 26433933]
4. activity of Rnf170 [PMID 26433933]
   is causally upstream of or within proprioception [PMID 26433933]
5. activity of Rnf170 [PMID 26433933]
   is causally upstream of or within sensory perception of pain [PMID 26433933]